hypothetical protein (PA1203)

Organism: Pseudomonas aeruginosa PAO1
Location: Cytoplasmic
General function: response to oxidative stress

Gene Ontology:
Process: response to oxidative stress